Key radioresistance regulation models and marker genes identified by integrated transcriptome analysis in nasopharyngeal carcinoma
Key radioresistance regulation models and marker genes identified by integrated transcriptome analysis in nasopharyngeal carcinoma. Zhuang Sun, et al. Cancer Med. 2021 Oct;10(20):7404-7417. PMC8525106, F4

“Hub” sub‐network models related to radioresistance. (A‐D) The main NPC radioresistance models including DNA damage pathway (A), cell cycle pathway (B), DNA repair pathway (C), and apoptosis pathway (D) were constructed by integrating the differentially expressed gene data (left half node of the cycle nodes) with the reported genes (right half node of the cycle nodes). Circle nodes indicate genes, with the right half of the circle colored red representing the gene as a marker gene, the left half colored red representing the gene upregulated in differential expression, and the left half colored green representing the gene downregulated in differential expression. Rectangles indicate KEGG pathways or biological processes. Pathways were colored with gradient color from yellow to blue, with smaller p values in yellow and larger p values in blue

Text mining of the figure suggests these Homo sapiens genes: JUN, CASP2, PCNA, TP53, MTA3, YWHAG, RNF41, TUBB4B, CHEK1, ATF2, SKP1, ATM, CDC25A, BRCA1, BRAF, RANBP2, TGFBI, FOXO4, CDK2, CD3G, GADD45A, PSMF1, THRA, EIF4G1, PIK3CB, YWHAB
